# hsa-miR-4676-5p

Organism: Homo sapiens
Source: DIANA-TarBase

Experimentally supported targets (2):
- ARPC1B (actin related protein 2/3 complex subunit 1B)
- PRPF8 (pre-mRNA processing factor 8)
